Sphkap (MGI:MGI:1924879)
GO-CAM causal activity model. Organism: Mus musculus.

Annotated activities:
- Sphkap has protein kinase A binding; input Adcyap1r1; occurs in fibroblast [physical interaction: PMID 22084075]
Other statements:
- Sphkap (located in Z disc (part of cardiac muscle cell)) [direct assay: PMID 22084075]
- Sphkap (located in mitochondrion (part of cardiac muscle cell)) [direct assay: PMID 22084075]